Organism: Kluyveromyces lactis (strain ATCC 8585 / CBS 2359 / DSM 70799 / NBRC 1267 / NRRL Y-1140 / WM37) (Yeast) (Candida sphaerica)

Member: Cytoplasmic tRNA 2-thiolation protein 2, gene NCS2 (KLLA0F24002g), UniProt Q6CIU0
  Location: Cytoplasm
  Function: Plays a central role in 2-thiolation of mcm(5)S(2)U at tRNA wobble positions of tRNA(Lys), tRNA(Glu) and tRNA(Gln). May act by forming a heterodimer with NCS6 that ligates sulfur from thiocarboxylated URM1 onto the uridine of tRNAs at wobble position. Prior mcm(5) tRNA modification by the elongator complex is required for 2-thiolation. May also be involved in protein urmylation.
  Evidence for the pathway: by sequence model
Member: Cytoplasmic tRNA 2-thiolation protein 1, gene NCS6 (KLLA0B00737g), UniProt Q6CWX6, EC 2.7.7.-
  Location: Cytoplasm
  Function: Plays a central role in 2-thiolation of mcm(5)S(2)U at tRNA wobble positions of tRNA(Lys), tRNA(Glu) and tRNA(Gln). Directly binds tRNAs and probably acts by catalyzing adenylation of tRNAs, an intermediate required for 2-thiolation. It is unclear whether it acts as a sulfurtransferase that transfers sulfur from thiocarboxylated URM1 onto the uridine of tRNAs at wobble position. Prior mcm(5) tRNA modification by the elongator complex is required for 2-thiolation. May also be involved in protein urmylation.
  Evidence for the pathway: by sequence model
Member: Adenylyltransferase and sulfurtransferase UBA4, gene UBA4 (KLLA0E21363g), UniProt Q6CMC2, EC 2.7.7.-, 2.8.1.-
  Cofactors: Zn(2+)
  Location: Cytoplasm, cytosol
  Function: Plays a central role in 2-thiolation of mcm(5)S(2)U at tRNA wobble positions of cytosolic tRNA(Lys), tRNA(Glu) and tRNA(Gln). Acts by mediating the C-terminal thiocarboxylation of sulfur carrier URM1. Its N-terminus first activates URM1 as acyl-adenylate (-COAMP), then the persulfide sulfur on the catalytic cysteine is transferred to URM1 to form thiocarboxylation (-COSH) of its C-terminus. The reaction probably involves hydrogen sulfide that is generated from the persulfide intermediate and that acts as a nucleophile towards URM1. Subsequently, a transient disulfide bond is formed. Does not use thiosulfate as sulfur donor; NFS1 probably acting as a sulfur donor for thiocarboxylation reactions. Prior mcm(5) tRNA modification by the elongator complex is required for 2-thiolation. May also be involved in protein urmylation.
  Evidence for the pathway: by sequence model
Member: Ubiquitin-related modifier 1, gene URM1 (KLLA0D14157g), UniProt Q6CQU4
  Location: Cytoplasm
  Function: Acts as a sulfur carrier required for 2-thiolation of mcm(5)S(2)U at tRNA wobble positions of cytosolic tRNA(Lys), tRNA(Glu) and tRNA(Gln). Serves as sulfur donor in tRNA 2-thiolation reaction by being thiocarboxylated (-COSH) at its C-terminus by the MOCS3 homolog UBA4. The sulfur is then transferred to tRNA to form 2-thiolation of mcm(5)S(2)U. Prior mcm(5) tRNA modification by the elongator complex is required for 2-thiolation. Also acts as a ubiquitin-like protein (UBL) that is covalently conjugated via an isopeptide bond to lysine residues of target proteins such as AHP1. The thiocarboxylated form serves as substrate for conjugation and oxidative stress specifically induces the formation of UBL-protein conjugates.
  Evidence for the pathway: by sequence model

Pathway: 5-methoxycarbonylmethyl-2-thiouridine-tRNA biosynthesis (trna modification) in Kluyveromyces lactis (strain ATCC 8585 / CBS 2359 / DSM 70799 / NBRC 1267 / NRRL Y-1140 / WM37) (Yeast) (Candida sphaerica).
